# Ezetimibe and rosuvastatin
KEGG drug D11520
Also called: Roszet (TN); Rosuzet (TN)

[Properties]
Component: Ezetimibe, (Rosuvastatin calcium | Rosuvastatin)

[Efficacy]
Antihyperlipidemic

[Diseases]
Hyperlipidemia
Homozygous familial hypercholesterolemia

[Metabolism]
Enzyme: UGT
Transporter: SLCO1B1, ABCG2

[Class]
Hypolipidemic agent
DG01946  Hypolipidemic agent
Metabolizing enzyme substrate
DG02924  UGT substrate
Transporter substrate
DG01913  ABCG2 substrate
DG02856  SLCO1B1 substrate

[Classification]
USP drug classification > Cardiovascular Agents > Dyslipidemics, Other > Ezetimibe/ Rosuvastatin Calcium
Therapeutic category of drugs in Japan > 2  Agents affecting individual organs > 21  Cardiovascular agents > 218  Hyperlipidemia agents > 2189  Others
Drug groups > Hypolipidemic agent > DG01946  Hypolipidemic agent
Drug groups > Metabolizing enzyme substrate > DG02924  UGT substrate
Drug groups > Transporter substrate > DG01913  ABCG2 substrate
Drug groups > Transporter substrate > DG02856  SLCO1B1 substrate
Drug classes > Cardiovascular agent > DG01946  Hypolipidemic agent
Drug metabolizing enzymes and transporters [br08309.html] > Drug metabolizing enzymes
Drug metabolizing enzymes and transporters [br08309.html] > Drug transporters

[Comment]
Ezetimibe is metabolized by UDP-glucuronosyltransferase (UGT).
Rosuvastatin is a substrate for OATP1B1 and BCRP.
Therapeutic category: 2189
Product: D11520<JP>

[Cross-references]
PubChem: 384585496
